Pathway: NAD(+) biosynthesis
Organism: Staphylococcus aureus (strain Newman)

Class: Cofactor biosynthesis

Sub-pathway: deamido-NAD(+) from nicotinate D-ribonucleotide
Step 1 of 1: Probable nicotinate-nucleotide adenylyltransferase, gene nadD (NWMN_1496), UniProt A6QHD6, EC 2.7.7.18
  nicotinate beta-D-ribonucleotide + ATP + H(+) = deamido-NAD(+) + diphosphate [RHEA:22860]
  Evidence for the pathway: by sequence model

Sub-pathway: NAD(+) from deamido-NAD(+) (ammonia route)
Step 1 of 1: NH(3)-dependent NAD(+) synthetase, gene nadE (NWMN_1850), UniProt A6QIE0, EC 6.3.1.5
  deamido-NAD(+) + NH4(+) + ATP = AMP + diphosphate + NAD(+) + H(+) [RHEA:21188]
  Evidence for the pathway: by sequence model
